BioModels MODEL8236441887: Yang2008_AAnetwork_PMN

Publication: PMID 18985027

This is the arachidonic acid metabolic network model for human polymorphonuclear leukocyte (PMN) described in the article:
Finding multiple target optimal intervention in disease-related molecular network.
Yang K, Bai H, Ouyang Q, Lai L, Tang C. Mol Syst Biol. 2008;4:228. Epub 2008 Nov 4.; PMID: 18985027 ,doi: 10.1038/msb.2008.60
Abstract:
Drugs against multiple targets may overcome the many limitations of single targets and achieve a more effective and safer control of the disease. Numerous high-throughput experiments have been performed in this emerging field. However, systematic identification of multiple drug targets and their best intervention requires knowledge of the underlying disease network and calls for innovative computational methods that exploit the network structure and dynamics. Here, we develop a robust computational algorithm for finding multiple target optimal intervention (MTOI) solutions in a disease network. MTOI identifies potential drug targets and suggests optimal combinations of the target intervention that best restore the network to a normal state, which can be customer designed. We applied MTOI to an inflammation-related network. The well-known side effects of the traditional non-steriodal anti-inflammatory drugs and the recently recalled Vioxx were correctly accounted for in our network model. A number of promising MTOI solutions were found to be both effective and safer.
In this version of the model the parameter names have been slightly changed from the ones in the supplementary material of the article ( Supplementary Information 1 ).
Originally created by libAntimony v1.3 (using libSBML 4.1.0-b1)

Compartments: compartment (size 1)

Species
- x1: initial 0.001
- x2: initial 0.001
- x3: initial 0.001
- x4: initial 0.001
- x5: initial 0.001
- x6: initial 0.001
- x7: initial 0.001
- x8: initial 0.001
- x9: initial 0.001
- x10: initial 0.001
- x11: initial 0.001
- x12: initial 0.001
- x13: initial 0.001
- x14: initial 0.001
- x15: initial 0.0063
- x16: initial 2.5
- x17: initial 0.083
- x18: initial 1.1
- x19: initial 0.83

Reactions
1. R1: (nothing) => x1
   modifiers: x10 (raises the rate), x11 (raises the rate), x13 (raises the rate), x15 (lowers the rate), x16 (lowers the rate), x18 (lowers the rate), x2 (raises the rate), x3 (raises the rate), x4 (raises the rate), x5 (raises the rate), x6, x7 (raises the rate)
   rate = KcatPLAm * conPLAm * linPMN * (1 + x4 / KI12HPETEplam + x2 / KI15HPETEplam + x13 / KILTBplam + x11 / KI5HETEplam) / (linPMN + KMPLAm * (1 + x1 / ksPMN + iPLA / kiPLA)) - Kcat15LOXm * x15 * x1 * (1 + 0) / (x1 + KM15LOXm * (1 + x2 / ksPMN)) - Kcat12LOXm * x16 * x1 * (1 + 0) / (x1 + KM12LOXm * (1 + x4 / ki12HPETE12loxm + x3 / ki15HETE12loxm + x4 / ksPMN)) - KcatCOXm * conCOXm * x1 * (1 + 0) / (x1 + KMCOXm * (1 + x7 / kiPGEcoxm + x6 / ksPMN + iCOX2 / kiCOX2)) - Kcat5LOXm * x18 * x1 * (1 + 0) / (x1 + KM5LOXm * (1 + x5 / ki12HETE5loxm + x3 / ki15HETE5loxm + x7 / kiPGE5loxm + x11 / ki5HETE5loxm + x10 / ksPMN + i5LOX / ki5LOX)) + kdexoAA * exoAA - kdAA * x1
2. R2: (nothing) => x2
   modifiers: x1, x15, x3
   rate = Kcat15LOXm * x15 * x1 * (1 + 0) / (x1 + KM15LOXm * (1 + x2 / ksPMN)) - KcatPHGPxm * conPHGPxm * x2 * (1 + 0) / (x2 + KMPHGPxm * (1 + x3 / ksPMN)) - kd15HPETEm * x2
3. R3: (nothing) => x3
   modifier: x2 (raises the rate)
   rate = KcatPHGPxm * conPHGPxm * x2 * (1 + 0) / (x2 + KMPHGPxm * (1 + x3 / ksPMN)) - kd15HETEm * x3
4. R4: (nothing) => x4
   modifiers: x1 (raises the rate), x16 (raises the rate), x3 (lowers the rate), x5 (raises the rate)
   rate = Kcat12LOXm * x16 * x1 * (1 + 0) / (x1 + KM12LOXm * (1 + x4 / ki12HPETE12loxm + x3 / ki15HETE12loxm + x4 / ksPMN)) - KcatPHGPxm * conPHGPxm * x4 * (1 + 0) / (x4 + KMPHGPxm * (1 + x5 / ksPMN))
5. R5: (nothing) => x5
   modifier: x4 (raises the rate)
   rate = KcatPHGPxm * conPHGPxm * x4 * (1 + 0) / (x4 + KMPHGPxm * (1 + x5 / ksPMN))
6. R6: (nothing) => x6
   modifiers: x1, x17, x3, x7, x8
   rate = KcatCOXm * conCOXm * x1 * (1 + 0) / (x1 + KMCOXm * (1 + x7 / kiPGEcoxm + x6 / ksPMN + iCOX2 / kiCOX2)) - KcatPGESm * conPGESm * x6 * (1 + 0) / (x6 + KMPGESm * (1 + x1 / kiAApgesm + x3 / ki15HETEpgesm + x7 / ksPMN + iPGES / kiPGES)) - KcatTXASm * x17 * x6 * (1 + 0) / (x6 + KMTXASm * (1 + x8 / ksPMN))
7. R7: (nothing) => x7
   modifiers: x1 (lowers the rate), x3 (lowers the rate), x6 (raises the rate)
   rate = KcatPGESm * conPGESm * x6 * (1 + 0) / (x6 + KMPGESm * (1 + x1 / kiAApgesm + x3 / ki15HETEpgesm + x7 / ksPMN + iPGES / kiPGES))
8. R8: (nothing) => x8
   modifiers: x17 (raises the rate), x6 (raises the rate)
   rate = KcatTXASm * x17 * x6 * (1 + 0) / (x6 + KMTXASm * (1 + x8 / ksPMN)) - kdTXAm * x8
9. R9: (nothing) => x9
   modifier: x8
   rate = kdTXAm * x8 - kdTXBm * x9
10. R10: (nothing) => x10
   modifiers: x1, x11, x12, x18, x3, x5, x7
   rate = Kcat5LOXm * x18 * x1 * (1 + 0) / (x1 + KM5LOXm * (1 + x5 / ki12HETE5loxm + x3 / ki15HETE5loxm + x7 / kiPGE5loxm + x11 / ki5HETE5loxm + x10 / ksPMN + i5LOX / ki5LOX)) - Kcat5LOXm * x18 * x10 * (1 + 0) / (x10 + KM5LOXm * (1 + x5 / ki12HETE5loxm + x3 / ki15HETE5loxm + x7 / kiPGE5loxm + x11 / ki5HETE5loxm + x12 / ksPMN + i5LOX / ki5LOX)) - KcatPHGPxm * conPHGPxm * x10 * (1 + 0) / (x10 + KMPHGPxm * (1 + x11 / ksPMN))
11. R11: (nothing) => x11
   modifier: x10 (raises the rate)
   rate = KcatPHGPxm * conPHGPxm * x10 * (1 + 0) / (x10 + KMPHGPxm * (1 + x11 / ksPMN)) - kd5HETEm * x11
12. R12: (nothing) => x12
   modifiers: x10 (raises the rate), x11 (lowers the rate), x13, x18 (raises the rate), x19 (lowers the rate), x3 (lowers the rate), x5 (lowers the rate), x7 (lowers the rate)
   rate = Kcat5LOXm * x18 * x10 * (1 + 0) / (x10 + KM5LOXm * (1 + x5 / ki12HETE5loxm + x3 / ki15HETE5loxm + x7 / kiPGE5loxm + x11 / ki5HETE5loxm + x12 / ksPMN + i5LOX / ki5LOX)) - KcatLTAHm * x19 * x12 * (1 + 0) / (x12 + KMLTAHm * (1 + x13 / ksPMN + iLTAH / kiLTAH)) - kdLTAm * x12
13. R13: (nothing) => x13
   modifiers: x11, x12, x14, x19, x5
   rate = KcatLTAHm * x19 * x12 * (1 + 0) / (x12 + KMLTAHm * (1 + x13 / ksPMN + iLTAH / kiLTAH)) - KcatCYPm * conCYPm * x13 * (1 + 0) / (x13 + KMCYPm * (1 + x5 / ki12HETEcypm + x11 / ki5HETEcypm + x14 / ksPMN)) - kdLTBm * x13
14. R14: (nothing) => x14
   modifiers: x11 (lowers the rate), x13 (raises the rate), x5 (lowers the rate)
   rate = KcatCYPm * conCYPm * x13 * (1 + 0) / (x13 + KMCYPm * (1 + x5 / ki12HETEcypm + x11 / ki5HETEcypm + x14 / ksPMN))
15. R15: (nothing) => x15
   modifier: x7 (raises the rate)
   rate = aPGE15loxm * x7 * x7 / (x7 * x7 + KIPGE15loxm * KIPGE15loxm) - kd15LOXm * x15
16. R16: (nothing) => x16
   modifier: x2
   rate = (-ki15HPETE12loxm) * x2 * x16
17. R17: (nothing) => x17
   modifiers: x2, x6
   rate = (-(ki15HETEtxasm * x2 + kiPGHtxasm * x6)) * x17
18. R18: (nothing) => x18
   modifiers: x10, x12, x13, x2
   rate = (KILTB5loxm * x13 - kiLTA5loxm * x12 - ki5HPETE5loxm * x10 - ki15HPETE5loxm * x2) * x18
19. R19: (nothing) => x19
   modifier: x12
   rate = (-KcatLTAHm * x19 * x12 * (1 + 0)) / (x12 + KMLTAHm * (1 + 0)) / kiLTAltahm

Parameters
linPMN = 4.4; conPLAm = 4.8; conCOXm = 0.63; conPGESm = 0.0052; conCYPm = 0.13; conPHGPxm = 0.069; exoAA = 0; KcatPLAm = 3600; KMPLAm = 2600; Kcat15LOXm = 5000; KM15LOXm = 13; Kcat12LOXm = 9500
KM12LOXm = 160; KcatCOXm = 1000; KMCOXm = 33; KcatPGESm = 3000; KMPGESm = 160; KcatTXASm = 1599; KMTXASm = 4; Kcat5LOXm = 6000; KM5LOXm = 1.4; KcatLTAHm = 150; KMLTAHm = 20; KcatCYPm = 150
KMCYPm = 3.9; KcatPHGPxm = 2000; KMPHGPxm = 58; kd15HPETEm = 0.36; kd15HETEm = 0.1; kdTXAm = 0.0001; kdTXBm = 0.0013; kd5HETEm = 0.00042; kdLTAm = 0.0017; kdLTBm = 0.00063; kd15LOXm = 0.00083; kdexoAA = 0.017
kdAA = 0.14; kiAApgesm = 0.3; ki15HETEpgesm = 0.53; kiPGEcoxm = 2.8; ki15HETEtxasm = 0.52; kiPGHtxasm = 0.029; ki15HPETE5loxm = 0.01; ki12HETE5loxm = 30; ki15HETE5loxm = 4; kiLTA5loxm = 0.175; ki5HPETE5loxm = 0.26; kiPGE5loxm = 72
ki5HETE5loxm = 6.3; kiLTAltahm = 129; ki12HETEcypm = 0.29; ki5HETEcypm = 0.8; ki15HETE12loxm = 1.5; ki15HPETE12loxm = 0.23; ki12HPETE12loxm = 1.6; KI12HPETEplam = 260; KI15HPETEplam = 430; KILTBplam = 180; KI5HETEplam = 240; KILTB5loxm = 0.022
KIPGE15loxm = 2.3e-05; aPGE15loxm = 0.15; ksPMN = 500; iPLA = 0; kiPLA = 1; iCOX2 = 0; kiCOX2 = 1; iPGES = 0; kiPGES = 1; i5LOX = 0; ki5LOX = 1; iLTAH = 0
kiLTAH = 1